Curated chemical-gene interactions, Comparative Toxicogenomics Database
Organism: Rattus norvegicus

Effects on cell and tissue processes:
- [5-hydroxypyrazinoic acid affects amino acid biosynthetic process] which results in decreased abundance of the compound, in Serum (PMID 28425350)
- [ershiwuwei shanhu affects amino acid metabolic process] which results in decreased abundance of the compound, in Serum (PMID 34517062)
- [Aconitine affects glycine metabolic process] which results in decreased abundance of the compound, in Heart (PMID 33236894)
- [Isoproterenol affects glycine metabolic process] which results in decreased abundance of the compound, in Heart (PMID 32924446)

Compound: dimethylglycine (MeSH C025138)
